Reaction: malonyl-CoA + ACP = CoA + Malonyl-acyl-carrierprotein-
Not balanced or not checked.

The same reaction in each source database:
- ModelSEED: H+ + Malonyl-CoA + ACP = CoA + Malonyl-acyl-carrierprotein-

Names: Malonyl-CoA:[acyl-carrier-protein] S-malonyltransferase; FabD; MAT; MCAT; Malonyl CoA-acyl carrier protein transacylase; Malonyl-CoA-ACO transacylase; Malonyl-CoA-ACP transacylase; Malonyl-CoA-ACPtransacylase; MdcH; R01626; [acyl carrier protein]malonyltransferase; [acyl-carrier-protein] S-malonyltransferase; malonyl CoA-acyl carrier protein transacylase; malonyl coenzyme A-acyl carrier protein transacylase; malonyl transacylase; malonyl transferase; malonyl-ACP:[acyl-carrier-protein] transferase; malonyl-CoA-acyl carrier protein transacylase; malonyl-CoA/dephospho-CoA acyltransferase; malonyl-CoA:ACP transacylase; malonyl-CoA:ACP-SH transacylase; malonyl-CoA:AcpM transacylase; malonyl-CoA:[acyl-carrier protein] S-malonyltransferase; malonyl-CoA:[acyl-carrier-protein] S-malonyltransferase; malonyl-CoA:acyl carrier protein transacylase; malonyl-CoA:acyl-carrier-protein transacylase; MALONYL-COA-ACP-TRANSACYL-RXN.d; Malonyl CoA-acyl carrier protein transacylase, mitochondrial; MCT1; fatty-acid synthase system; fatty-acyl-CoA synthase system
EC numbers: 2.3.1.39 ([acyl-carrier-protein] S-malonyltransferase); 2.3.1.85 (fatty-acid synthase system); 2.3.1.86 (fatty-acyl-CoA synthase system)
Source identifiers: ModelSEED rxn05465, ModelSEED rxn27985, ModelSEED rxn30156
MetaNetX MNXR145557
